Reaction: NADH + a 5,10-methenyltetrahydrofolate = a 5,10-methylenetetrahydrofolate + NAD(+)
Not balanced or not checked.
Compounds:
- NADH (MNXM10; chebi:57945), C21H27N7O14P2, charge -2, SMILES NC(=O)C1=CN([C@@H]2O[C@H](COP(=O)([O-])OP(=O)([O-])OC[C@H]3O[C@@H](N4C=NC5=C4N=CN=C5N)[C@H](O)[C@@H]3O)[C@@H](O)[C@H]2O)C=CC1
- a 5,10-methenyltetrahydrofolate (MNXM1101127; metacycM:5-10-METHENYL-THF-GLU-N), C20H20N7O5*, charge 0, SMILES [*]C(=O)CC[C@H](NC(=O)C1=CC=C(N2C=[N+]3C4=C(N=C(N)NC4=O)NC[C@@H]3C2)C=C1)C(=O)[O-]
- a 5,10-methylenetetrahydrofolate (MNXM162297; metacycM:METHYLENE-THF-GLU-N), C20H21N7O5*, charge -1, SMILES [*]C(=O)CC[C@H](NC(=O)C1=CC=C(N2C[C@H]3CNC4=C(C(=O)NC(N)=N4)N3C2)C=C1)C(=O)[O-]
- NAD(+) (MNXM8; chebi:57540), C21H26N7O14P2, charge -1, SMILES NC(=O)C1=CC=C[N+]([C@@H]2O[C@H](COP(=O)([O-])OP(=O)([O-])OC[C@H]3O[C@@H](N4C=NC5=C4N=CN=C5N)[C@H](O)[C@@H]3O)[C@@H](O)[C@H]2O)=C1

The same reaction in each source database:
- MetaCyc: a 5,10-methylenetetrahydrofolate + NAD+ => a 5,10-methenyltetrahydrofolate + NADH
- ModelSEED: NAD + METHYLENE-THF-GLU-N = NADH + 5-10-METHENYL-THF-GLU-N

Names: methylenetetrahydrofolate dehydrogenase (NAD(+))
EC numbers: 1.5.1.15 (methylenetetrahydrofolate dehydrogenase (NAD(+)))
Source identifiers: MetaCyc 1.5.1.15-RXN, ModelSEED rxn46986
MetaNetX MNXR114982
